Glycan: (GalNAc)1 (GlcA)1 (GlcNAc)1 (Man)1 (Rib-ol)2 (Xyl)1 (P)3 (Ser/Thr)1
KEGG glycan G13096

[Properties]
* Mass: 1385 (Ser/Thr)
* Composition: (GalNAc)1 (GlcA)1 (GlcNAc)1 (Man)1 (Rib-ol)2 (Xyl)1 (P)3 (Ser/Thr)1

[Pathways]
* Mannose type O-glycan biosynthesis (map00515)
* Metabolic pathways (map01100)

[Modules]
* O-glycan biosynthesis, mannose type (core M3) (M00872)
